Pathway figure: Overview of metabolic changes in RIL165 and RIL387, visualised by MapMan
Paper: RNA-Seq analysis of resistant and susceptible sub-tropical maize lines reveals a role for kauralexins in resistance to grey leaf spot disease, caused by Cercospora zeina. Jacqueline Meyer, et al. BMC Plant Biol. 2017;17:197. PMC5683525, Fig. 4
Candidate Homo sapiens genes, from OCR of the figure and alias matching: SLTM, PFDN4, NR4A3, NBL1, TYRP1, AKR1B10, PHEX, TNFSF14, TYR, THRB, THRA

Caption: Overview of metabolic changes in RIL165 and RIL387, visualised by MapMan. Each entity within a pathway is depicted by a colour signal where red signifies genes with higher expression in RIL387 compared to RIL165 and blue signifies genes with higher expression in RIL165 compared to RIL387. The intensity of the colour indicates the level of expression []. Scale bar displays Log2fold changes. Genes binned to each pathway is available in Additional file
